Relations of Homo sapiens ATL1 in Comparative Toxicogenomics Database, through Pathway Commons
Gene-to-gene relations here were derived automatically, often by joining two papers through a shared chemical. They need not mean that one gene acts on the other.

ATL1 has its expression controlled by NOG [PMID 27188386].
ATL1 is affected by (-)-epigallocatechin 3-gallate [PMID 22079256]; 2,3,7,8-tetrachlorodibenzodioxine [PMID 22298810, 24680724]; FR900359 [PMID 37730182]; O-methyleugenol [PMID 32234424]; PhIP [PMID 20816883]; Tungsten carbide [PMID 23052192]; aflatoxin B1 [PMID 20106945, 27153756, 30157460]; all-trans-retinoic acid [PMID 33167477]; benzo[a]pyrene [PMID 19770486, 27901495, 32234424]; bisphenol A [PMID 31601247]; chromium(6+) [PMID 30690063]; cobalt atom [PMID 23052192]; cyclosporin A [PMID 19770486, 20106945]; cytarabine [PMID 21198554]; dorsomorphin [PMID 27188386]; entinostat [PMID 26272509, 27188386]; fulvestrant [PMID 31601247]; ivermectin [PMID 32959892]; lead(0) [PMID 28903495]; nickel sulfate [PMID 22714537]; potassium chromate [PMID 22079256, 22714537]; propionic acid [PMID 31526819]; quercetin [PMID 21632981]; sodium arsenite [PMID 29301061, 29361514]; sunitinib [PMID 31533062].
ATL1 is affected by testosterone [PMID 33359661]; trichostatin A [PMID 24935251, 26272509, 27188386]; valproic acid [PMID 21427059, 23179753, 27188386, 29154799].